Investigating the Underlying Mechanisms of Circular RNAs and Their Application in Clinical Research of Cervical Cancer
Investigating the Underlying Mechanisms of Circular RNAs and Their Application in Clinical Research of Cervical Cancer. Jian Liu, et al. Front Genet. 2021;12:653051. PMC8027469, F2

Mechanism of circRNAs in Cervical Cancer: (1) Circ-HIPK3 acts as a competing endogenous RNA of miR-338-3p, via regulating HIF-1α mediated EMT; (2) CircRNA-000284 suppresses the expression of Snail-2 via sponging miR-506; (3) Circ_0067934 modulates EIF3C by sponging miR-545; (4) Circ-0000263, as a competitive endogenous RNA, regulates MDM4 expression by sponging miR-150-5p and may play an important role affecting the expression of p53 gene; (5) Circ-ATP8A2 sponges miR-433 to release its suppression on EGFR expression. CircSMARCA5 modulates miR-432 via the ERK signaling pathway; (6) Hsa_circ_CSPP1 regulates miR-361-5p/ITGB1 in the PI3K-Akt signaling pathway; (7) CircRNA-AKT1 sequesters miR-942-5p to upregulate AKT1; (8) CircAGFG1 enhances the activity of RAF/MEK/ERK pathway by sponging miR-370-3p and further regulating RAF1; and (9) CircMTO1 directly interacts with miR-6893 and their inhibitor enhanced Beclin 1 expression and downregulated p62 level. Hsa_circ_0023404 knockdown can also promote p62 protein levels and attenuate Beclin 1 level.

Possible Homo sapiens genes, matched automatically to the figure's text: EGFR, ITGB1, MIR338, EIF3C, AKT1, QKI, RAF1, MIR6893, MIR5047, MIR150, PCNA, MDM2, CDH1, ELK1, MDM4, SMAD3, SMAD4
